Changes in transcripts associated with the DNA synthesis pathway
Global Effects of Human Papillomavirus Type 18 E6/E7 in an Organotypic Keratinocyte Culture System . Peggy A. Garner-Hamrick, et al. J Virol. 2004 Sep;78(17):9041-9050. PMC506920, F6

Changes in transcripts associated with the DNA synthesis pathway. A grey bar indicates that gene did not achieve reproducibility in ≥12 of 16 comparisons. The colored bars indicate the fold difference relative to controls (see inset) of transcripts that were reproducibly changed in ≥12 of 16 comparisons.

Candidate Homo sapiens genes, from OCR of the figure and alias matching: CDC6, ORC2, CDC7, CDC45, CDK2
